One subsystem of Moore2023 - Gloeocapsopsis dulcis model  (BioModels MODEL2303050001), a genome-scale metabolic model of Gloeocapsopsis dulcis: 1 reaction.
The model assigns no subsystems; reactions are grouped by the KEGG pathway of their KEGG reaction, so a group may be only a fragment of its pathway.

1. 4-hydroxybenzaldehyde:NAD+ oxidoreductase, EC 1.2.1.64, 1.2.1.28
   H2O + p-Hydroxybenzaldehyde + NAD => 4-Hydroxybenzoate + NADH + 2 H+  (cytosol)
   Rhea 20308, 20306; KEGG R01293; MetaNetX MNXR105209

Subsystem: Toluene degradation